Caption: Synthetic pathway to obtain selenoguanine.
Paper: Sweet Selenium: Synthesis and Properties of Selenium-Containing Sugars and Derivatives. Francesca Mangiavacchi, et al. Pharmaceuticals (Basel). 2020 Sep;13(9):211. PMC7558951, Scheme 25
Pathway figure: Synthetic pathway to obtain selenoguanine
